Candidate Homo sapiens genes, from OCR of the figure and alias matching: TNF, NFKB1, IL6, ICAM1, PTHLH

Caption: Working model of the pathways by which PTHrP functions in the exocrine pancreas. Pancreatic damage induced by injurious agents such as alcohol results in upregulation of PTHrP expression. PTHrP may be targeted directly at the transcriptional and/or post-transcriptional levels, or may be upregulated downstream of cytokines whose levels are elevated as a result of pancreatic damage, including TNF-α and TGF-β. PTHrP released by acinar cells in turn functions via an autocrine and/or paracrine pathway to induce cytokine and chemokine release, leading to an inflammatory response. Acinar cell-secreted PTHrP may also function by a paracrine pathway to activate PSCs. PSCs also release PTHrP in response to injury, leading to their activation. The net result is development of Acute Pancreatitis. Further exposure to risk factors, accompanied by release of PTHrP, would perpetuate the pro-inflammatory and pro-fibrotic response. These multiple episodes of acute pancreatitis (Recurrent Acute Pancreatitis) may eventually lead to Chronic Pancreatitis, with chronic inflammation and scarring. Since a history of pancreatitis is a significant risk factor for PDA, preventing or limiting development of CP through prophylactic use of inhibitors of the PTHrP signaling pathway may reduce the risk for this cancer.
Paper: Role of Parathyroid Hormone-Related Protein Signaling in Chronic Pancreatitis. Miriam Falzon, et al. Cancers (Basel). 2015 Jun;7(2):1091-1108. PMC4491701, F2
Pathway figure: Working model of the pathways by which PTHrP functions in the exocrine pancreas
